PIGA deficiency
KEGG variant 5277v1, Homo sapiens
Type: Loss of function
Gene: PIGA  phosphatidylinositol N-acetylglucosaminyltransferase subunit A isoform 1

## Variations
  mutations; OmimVar: 311770

## Networks
  GPI-anchor biosynthesis (nt06018)

## Diseases
  Multiple congenital anomalies-hypotonia-seizures syndrome (H01486)

## References
  Johnston JJ et al. The phenotype of a germline mutation in PIGA: the gene somatically mutated in paroxysmal nocturnal hemoglobinuria. Am J Hum Genet 90:295-300 (2012) PMID:22305531
